Pathway figure: G protein-coupled receptors as oncogenic signals in glioma: emerging therapeutic avenues
Paper: G protein-coupled receptors as oncogenic signals in glioma: emerging therapeutic avenues. Allison E Cherry, et al. Neuroscience. ;0:222-236. PMC4180709, F2
Candidate Homo sapiens genes, from OCR of the figure and alias matching: FAS, CASP12, CASP7, CASP14, PIK3CG, PIK3R3, CASP8, BAD, CASP2, PIK3CD, NFKB1, CASP1, CASP6, CASP10, PIK3CA, CASP9, NFKB2, REL, CASP3, PIK3R6, CASP5, PIK3CB, PIK3R4, RELB, RELA, CASP4, PIK3R5

Caption: (1) Anti-survival signaling mediated by GPCRs, such as the cannabinoid receptors, is dependent upon an increase in ceramide following the induction of serine palmitoyltransferase, which is the rate-limiting step in de novo ceramide production. Ceramide activates an ER-stress response, causing the upregulation of the stress protein p8, which inhibits the pro-survival factor AKT. (2) Pro-survival signaling elicited by GPCRs is generally dependent on AKT-mediated inhibition of the pro-apoptotic Bcl-2 family protein BAD. Thus, activation of AKT leads to the inhibition of cytochrome c release from the mitochondria and subsequent activation of caspase 3. In an alternate pathway, GPCRs activate NFκB, which can reduce pro-apoptotic gene transcription, such as the Fas receptor, leading to a reduction in apoptotic potential.
